Possible Homo sapiens genes, matched automatically to the figure's text: HDAC1, RELA, SYT1, GORASP1, WNK1, CD40, ARHGEF7, ASCC1, H3P40, ADCY1, ADCY2, ADCY3, ADCY4, ADCY5, ADCY6, ADCY7, ADCY8, ADCY9, ADCY10, SKI, TNF

Caption: Schematic representation the anti-inflammatory effects and the signalling pathways of the increasing c-Ski protein levels. The increasing c-Ski levels at the cellular level has anti-inflammatory effects through inhibiting TNF-α and IL-1β synthesis, cell invasion, and phagocytosis. Moreover, increasing c-Ski levels can promote the binding of p65 to c-Ski and thus decrease p65 acetylation. And, this effect was achieved through the deacetylation of p65 mediated by HDAC1
Paper: c-Ski is a novel repressor of NF-κB through interaction with p65 and HDAC1 in U937 cells. Yan Peng, et al. Cell Commun Signal. 2025;23(NA). PMC11967118, F8
Pathway figure: Schematic representation the anti-inflammatory effects and the signalling pathways of the increasing c-Ski protein levels
